MNXR100029: Galactose transport via sodium symport

Reaction: D-Galactose [side 1] + 2 Na(+) [side 1] = D-Galactose [side 2] + 2 Na(+) [side 2]
Mass and charge balanced. Transport between compartments.
Compounds:
- D-Galactose (MNXM1364488; biggM:gal), C6H12O6, charge 0, SMILES OC[C@H]1O[C@H](O)[C@H](O)[C@@H](O)[C@H]1O
- Na(+) (MNXM27; chebi:29101), Na, charge 1, SMILES [Na+]

The same reaction in each source database:
- BiGG GALt4_2 (Galactose transport via sodium symport): D-Galactose [cytosol] + 2 Sodium [cytosol] = D-Galactose [extracellular] + 2 Sodium [extracellular]
